Candidate Homo sapiens genes, from OCR of the figure and alias matching: G2E3, ATR, PCNA, RAD18

Caption: When a DNA replication fork hits a damaged site, e. g. crosslinked nucleotides, a response to replicative stress is triggered. The ubiquitination of PCNA is part of this response and enables translesion DNA synthesis. Our recently published results [] suggest that another ubiquitin ligase, G2E3, governs the cellular response to replicative stress as well, through activation of the ATR and Chk1 kinase pathway. Both ubiquitination events thus attenuate replicative stress and support cell survival. Figure adapted and expanded from [].
Paper: G2E3 attenuating replicative stress. Franziska Schmidt, et al. Aging (Albany NY). 2015 Aug;7(8):527-528. PMC4586096, F1
Pathway figure: G2E3 attenuating replicative stress
